paclobutrazol
Danio rerio, Comparative Toxicogenomics Database, MeSH C053370

Paclobutrazol results in decreased expression of mRNA:
- lpla, runx2b, sox9a, sox9b (PMID 36951524)

Paclobutrazol results in increased expression of mRNA:
- cidec, socs3a (PMID 36951524)

Effects on cell and tissue processes:
- paclobutrazol results in decreased cartilage development, in Embryo, Nonmammalian, Cartilage (PMID 36951524)
- paclobutrazol results in decreased cranial skeletal system development, in Embryo, Nonmammalian, Facial Bones (PMID 36951524)
- paclobutrazol affects embryo development, in Embryo, Nonmammalian, Bone and Bones (PMID 36951524)
